CellAdhesion
Organism: Homo sapiens
Source: Wang, function

Members (7):
1. CDH2, CNTNAP1, ITGB1, L1CAM, NFASC, NLGN1, NRCAM